EC 3.6.1.40: guanosine-5'-triphosphate,3'-diphosphate phosphatase (BRENDA)
Reaction: guanosine 5'-triphosphate 3'-diphosphate + H2O = Guanosine 3',5'-bis(diphosphate) + phosphate
Class: Hydrolases > Acting on acid anhydrides > In phosphorus-containing anhydrides
Synonyms: CJJ81176_0377, CJJ81176_1251, exopolyphosphatase/guanosine pentaphosphate phosphohydrolase, guanosine 5'-triphosphate-3'-diphosphate 5'-phosphohydrolase, guanosine pentaphosphatase, guanosine pentaphosphate phosphatase, guanosine pentaphosphate phosphohydrolase, guanosine-5'-triphosphate,3'-diphosphate pyrophosphatase, More, phosphatase, guanosine 5'-triphosphate 3'-diphosphate 5'-, pppGpp 5'-phosphohydrolase, pppGpp-5'-phosphohydrolase, PPX/GPPA enzyme, PPX1
BRENDA pathways: ppGpp biosynthesis
KEGG pathways: Purine metabolism
MetaCyc pathways: ppGpp metabolism

Protein:
- Escherichia coli, Escherichia coli CA10, Escherichia coli JF1599, Aquifex aeolicus [Keasling 1993, Hara 1983, Reizer 1993, Kristensen 2004, Kristensen 2008]
- A0A0H3PAT6, A0A0H3PES2; Campylobacter jejuni, Campylobacter jejuni 81-176 [Malde 2014]
- C7BYL8; Helicobacter pylori, Helicobacter pylori B38 [Song 2019]
- gppA (P25552); Escherichia coli [Song 2019]

Reaction and mechanism:
- guanosine 5'-triphosphate 3'-diphosphate + H2O = guanosine 3',5'-bis(diphosphate) + phosphate (the hydrolytic base is E119, the dual specificity typical for the exopolyphosphatase/guanosine pentaphosphate phosphohydrolase protein family is due to a common active site for guanosine pentaphosphate and polyphosphate hydrolysis, R22 and R267, residing in different domains, are crucial for guanosine pentaphosphate specificity as they interact with the unique 3'-ribose phosphorylation); Aquifex aeolicus [Kristensen 2008]

Natural substrates and products:
- guanosine 5'-triphosphate 3'-diphosphate + H2O -> guanosine 3',5'-bis(diphosphate) + phosphate; Helicobacter pylori, Escherichia coli, Helicobacter pylori B38 [Song 2019]
- guanosine 5'-triphosphate,3'-diphosphate + H2O -> guanosine 5'-diphosphate,3'-diphosphate + phosphate; Escherichia coli, Escherichia coli CA10, Aquifex aeolicus [Keasling 1993, Kristensen 2008]
- guanosine 5'-triphosphate,3'-diphosphate + H2O -> guanosine 5'-diphosphate,3'-diphosphate + phosphate (involved in nutritional stress response via ppGpp); Escherichia coli, Escherichia coli JF1599 [Hara 1983, Reizer 1993]

Substrates and products:
- enzyme also liberates phosphate by processive hydrolysis of the phosphoanhydride bonds of polyphosphate chains (1000 residues); Escherichia coli, Escherichia coli CA10 [Keasling 1993]
- not: GTP, ATP or adenosine 5'-triphosphate,3'-diphosphate, guanosine 5'-diphosphate,3'-diphosphate, guanosine 5'-triphosphate,3'-monophosphate-nucleotide, enzyme is rather nonspecific towards the 3'-OH substitutions of the substrates although a free, unsubstituted phosphate group at the 3'-OH position is essential; Escherichia coli, Escherichia coli JF1599 [Hara 1983]
- guanosine 5'-triphosphate,3'-diphosphate + H2O -> guanosine 5'-diphosphate,3'-diphosphate + phosphate; Escherichia coli, Escherichia coli JF1599 [Hara 1983, Reizer 1993]
- guanosine 5'-triphosphate,3'-diphosphate + H2O -> guanosine 5'-diphosphate,3'-diphosphate + phosphate (substrate binding structure and involved residues, overview); Aquifex aeolicus [Kristensen 2008]
- guanosine 5'-triphosphate,3'-monophosphate + H2O -> guanosine 5'-diphosphate,3'-monophosphate + phosphate; Escherichia coli, Escherichia coli JF1599 [Hara 1983]
- polyphosphate + H2O -> ?; Escherichia coli, Escherichia coli CA10 [Keasling 1993]
- pppGpNp + H2O -> ppGpNp + phosphate (cleavage of 5'-phosphate ends of RNA); Escherichia coli, Escherichia coli JF1599 [Hara 1983]
- pppGpNp-RNA + H2O -> ppGpNp-RNA + phosphate (cleavage of 5'-phosphate ends of RNA, poor substrate); Escherichia coli [Hara 1983]

Metals and ions:
- Ca2+ (crystallization data); Aquifex aeolicus [Kristensen 2004]
- K+ (monovalent cation required, NH4+ preferred over K+, Na+ ineffective); Escherichia coli [Hara 1983]
- Mg2+ (required for activity); Helicobacter pylori, Escherichia coli [Song 2019]
- Mg2+ (required, optimum activity above 1 mM); Escherichia coli [Hara 1983]
- NH4+ (monovalent cation required, NH4+ preferred over K+, Na+ ineffective); Escherichia coli [Hara 1983]

Inhibitors (-):
- KCl; Escherichia coli [Keasling 1993]
- NaCl; Escherichia coli [Keasling 1993]
- NaF; Escherichia coli [Keasling 1993]

KM:
- 0.0000005 mM for Polyphosphate; Escherichia coli [Keasling 1993]
- 0.02443 mM for guanosine 5'-triphosphate 3'-diphosphate (at pH 7.4 and 37°C); Helicobacter pylori [Song 2019]
- 0.04951 mM for guanosine 5'-triphosphate 3'-diphosphate (at pH 7.4 and 37°C); Escherichia coli [Song 2019]
- 0.11 mM for guanosine 5'-triphosphate,3'-diphosphate; Escherichia coli [Hara 1983]
- 0.13 mM for guanosine 5'-triphosphate,3'-diphosphate; Escherichia coli [Keasling 1993]
- 0.13 mM for Guanosine 5'-triphosphate,3'-monophosphate; Escherichia coli [Hara 1983]

kcat:
- 0.023 s-1 for guanosine 5'-triphosphate,3'-diphosphate; Escherichia coli [Keasling 1993]
- 0.044 s-1 for guanosine 5'-triphosphate 3'-diphosphate (at pH 7.4 and 37°C); Helicobacter pylori [Song 2019]
- 1.1 s-1 for Polyphosphate; Escherichia coli [Keasling 1993]
- 14.406 s-1 for guanosine 5'-triphosphate 3'-diphosphate (at pH 7.4 and 37°C); Escherichia coli [Song 2019]

Specific activity:
- 1513 µmol/min/mg (partially purified enzyme); Escherichia coli [Hara 1983]
- 22 µmol/min/mg (NH4Cl precipitate); Escherichia coli [Keasling 1993]
- 4.08 µmol/min/mg (crude extract); Escherichia coli [Hara 1983]
- 7000 µmol/min/mg (purified enzyme); Escherichia coli [Keasling 1993]

Function:
- physiological function (deletion mutants of exopolyphosphatases Ppx1, and the double knockout mutant Ppx1/Ppx2 show decreased accumulation of ppGpp, an alarmone molecule. The lack of ppx gene products results in defects in motility, biofilm formation, nutrient stress survival, invasion and intracellular survival indicating that maintaining a certain level of polyphosphate is critical for Ppx genes in Campylobacter jejuni pathophysiology. Both Ppx1 and Ppx2 mutants are resistant to human complement-mediated killing. The double mutant mutant is sensitive. The serum susceptibility does not occur in the presence of MgCl2 and EGTA. The chicken serum does not have any effect on the mutants' survival. The observed serum susceptibility is not related to surface capsule and lipooligosaccharide structures); Campylobacter jejuni [Malde 2014]
- physiological function (double deletion mutants of exopolyphosphatases Ppx1/Ppx2 show decreased accumulation of ppGpp, an alarmone molecule. The lack of ppx gene products results in defects in motility, biofilm formation, nutrient stress survival, invasion and intracellular survival indicating that maintaining a certain level of polyphosphate is critical for Ppx genes in Campylobacter jejuni pathophysiology. Both Ppx1 and Ppx2 mutants are resistant to human complement-mediated killing. The double mutant mutant is sensitive. The serum susceptibility does not occur in the presence of MgCl2 and EGTA. The chicken serum does not have any effect on the mutants' survival. The observed serum susceptibility is not related to surface capsule and lipooligosaccharide structures); Campylobacter jejuni [Malde 2014]

Variants:
- D136A (the mutant shows severely reduced activity compared to the wild type enzyme); Helicobacter pylori [Song 2019]
- D9A (the mutant shows severely reduced activity compared to the wild type enzyme); Helicobacter pylori [Song 2019]
- E115A (the mutant shows severely reduced activity compared to the wild type enzyme); Helicobacter pylori [Song 2019]
- E143A (the mutant shows severely reduced activity compared to the wild type enzyme); Helicobacter pylori [Song 2019]
- Y19N (site-directed mutagenesis, crystal structure); Aquifex aeolicus [Kristensen 2008]

Subunits:
- homodimer (2 * 113000, small-angle X-ray scattering); Helicobacter pylori [Song 2019]
- homotetramer (2 * 233000, small-angle X-ray scattering); Escherichia coli [Song 2019]

Molecular weight:
- 100000 Da (gel filtration); Escherichia coli [Keasling 1993]
- 140000 Da (gel filtration); Escherichia coli [Hara 1983]
- 50000 Da (SDS-PAGE); Escherichia coli [Keasling 1993]

pH optimum:
- 9 (optimum activity in borate buffer); Escherichia coli [Hara 1983]

Storage:
- unstable at 4°C, storable in liquid nitrogen; Escherichia coli [Hara 1983]

Crystal structure:
- PPX/GPPA Y19N mutant enzyme in complex with guanosine tetraphosphate, hanging-drop vapor diffusion method by mixing 0.002 ml of protein and 0.002 ml of reservoir solution containing 200 mM sodium acetate, pH 6.4, 100 mM 4-morpholineethanesulfonic acid, pH 5.7, and 50% methyl-2,4-pentanediol, X-ray diffraction structure determination and analysis at 2.7 A resolution, modelling; Aquifex aeolicus [Kristensen 2008]
- sitting drop vapor diffusion method, apoenzyme, using 10% (w/v) PEG 3350, 0.1 M HEPES (pH 7.5), and 0.2 M magnesium chloride; Escherichia coli [Song 2019]
- sitting drop vapor diffusion method. Apoenzyme, using 20% (w/v) PEG 3350, 0.2 M ammonium sulfate, and 15 mM malic acid. Enzyme in complex with 5'-guanosine-diphosphate-monothiophosphate or phosphoaminophosphonic acid guanylate ester, using 20% (w/v) PEG 3350 and 0.2 M potassium chloride. Enzyme in complex with guanosine tetraphosphate, using 20% (w/v) PEG 3350, 0.2 M ammonium tartrate, and 15 mM malic acid; Helicobacter pylori [Song 2019]
- two-domain structure, two crystal forms; Aquifex aeolicus [Kristensen 2004]
- X-ray diffraction structure determination and analysis of two crystal forms at 1.53 A and 2.15 A resolution, two domains; Aquifex aeolicus [Kristensen 2004]

Cloning:
- expressed in Escherichia coli MG1655 cells; Helicobacter pylori, Escherichia coli [Song 2019]
- expression of His-tagged Y19N mutant; Aquifex aeolicus [Kristensen 2008]

Purification:
- HisTrap column chromatography and Sephacryl S-200 gel filtration; Helicobacter pylori, Escherichia coli [Song 2019]
- partial; Escherichia coli [Hara 1983]
- recombinant His-tagged Y19N mutant by nickel affinity chromatography removal of His-tag, and gel filtration; Aquifex aeolicus [Kristensen 2008]

Names used:
- the enzyme belongs to the exopolyphosphatase/guanosine pentaphosphate phosphohydrolase protein family; Aquifex aeolicus [Kristensen 2008]
- CJJ81176_0377; Campylobacter jejuni [Malde 2014]
- CJJ81176_1251; Campylobacter jejuni [Malde 2014]
- exopolyphosphatase/guanosine pentaphosphate phosphohydrolase; Aquifex aeolicus [Kristensen 2008]
- GppA; Helicobacter pylori, Escherichia coli [Song 2019]
- pppGpp phosphohydrolase; Helicobacter pylori, Escherichia coli [Song 2019]
- PPX/GPPA enzyme; Aquifex aeolicus [Kristensen 2008]
- PPX1; Campylobacter jejuni [Malde 2014]

References:
[Keasling 1993] Keasling, J.D.; Bertsch, L.; Kornberg, A. Guanosine pentaphosphate phosphohydrolase of Escherichia coli is a long-chain exopolyphosphatase (1993), Proc. Natl. Acad. Sci. USA, 90, 7029-7033.
[Hara 1983] Hara, A.; Sy, J. Guanosine 5'-triphosphate, 3'-diphosphate 5'-phosphohydrolase. Purification and substrate specificity (1983), J. Biol. Chem., 258, 1678-1683.
[Reizer 1993] Reizer, J.; Reizer, A.; Saier, M.H. Exopolyphosphate phosphatase and guanosine pentaphosphate phosphatase belong to the sugar kinase/actin/hsp 70 superfamily (1993), Trends Biochem. Sci., 18, 247-248.
[Kristensen 2004] Kristensen, O.; Laurberg, M.; Liljas, A.; Kastrup, J.S.; Gajhede, M. Structural characterization of the stringent response related exopolyphosphatase/guanosine pentaphosphate phosphohydrolase protein family (2004), Biochemistry, 43, 8894-8900.
[Kristensen 2008] Kristensen, O.; Ross, B.; Gajhede, M. Structure of the PPX/GPPA phosphatase from Aquifex aeolicus in complex with the alarmone ppGpp (2008), J. Mol. Biol., 375, 1469-1476.
[Malde 2014] Malde, A.; Gangaiah, D.; Chandrashekhar, K.; Pina-Mimbela, R.; Torrelles, J.B.; Rajashekara, G. Functional characterization of exopolyphosphatase/guanosine pentaphosphate phosphohydrolase (PPX/GPPA) of Campylobacter jejuni (2014), Virulence, 5, 521-533.
[Song 2019] Song, H.; Dharmasena, M.N.; Wang, C.; Shaw, G.X.; Cherry, S.; Tropea, J.E.; Jin, D.J.; Ji, X. Structure and activity of PPX/GppA homologs from Escherichia coli and Helicobacter pylori (2019), FEBS J., 287, 1865-1885 .